Survival motor neuron (SMN) complex
KEGG module M00426
Type: Structural complex Pathway ko03013 Brite ko03041 Reference module
This entry has been withdrawn from the current release.

[Required orthologs, block by block]
(1) complex of survival motor neuron protein (SMN, K13129) + gem associated protein 2 (GEMIN2, SIP1, K13130) + optionally ATP-dependent RNA helicase DDX20 (DDX20, GEMIN3, K13131) + optionally gem associated protein 4 (GEMIN4, K13132) + optionally gem associated protein 5 (GEMIN5, K13133) + optionally gem associated protein 6 (GEMIN6, SIP2, K13134) + optionally gem associated protein 7 (GEMIN7, SIP3, K13135) + optionally gem associated protein 8 (GEMIN8, K13136) + optionally serine-threonine kinase receptor-associated protein (STRAP, UNRIP, K13137) Genes: human SMN1, SMN2, GEMIN2, DDX20, GEMIN4, GEMIN5, GEMIN6, GEMIN7, GEMIN8, STRAP; Arabidopsis AT1G54380, AT1G15470, AT1G52730, AT3G15610.

[Logical definition]
K13129+K13130-K13131-K13132-K13133-K13134-K13135-K13136-K13137
